Regulator: TRAPPC2 (trafficking protein particle complex subunit 2)
Species: Homo sapiens
Database: CollecTRI2
Regulator class: candidate transcription cofactor
Content: signed links from curated resources and from text mining of abstracts (ExTRI2); counts in brackets are statements of an increase or a decrease

Activated targets (1):
- COL2A1 (collagen type II alpha 1 chain): ExTRI2; PMID 37693308

Targets with no sign in the literature, given a positive sign by the database's default rules (1):
- MAS1L (MAS1 proto-oncogene like, G protein-coupled receptor): ExTRI2; PMID 20108251
